Molibresib
KEGG drug group DG02993

Members:
* D11326  Molibresib (USAN)
* D11347  Molibresib besylate (USAN)
